# ybfOC

Organism: Escherichia coli K-12 MG1655
Source: RegulonDB 14.5
Location: 734220-736219, forward strand
Promoter sequences: the transcription start is the capital letter

Genes in order:
1. ybfO (b0703): RHS repeats-containing protein YbfO
2. ybfC (b0704): uncharacterized protein YbfC

Transcription units:
- ybfO, ybfC. Weak evidence.
